pramanicin
Homo sapiens, Comparative Toxicogenomics Database, MeSH C432807

Pramanicin analog results in increased expression of protein:
- BAX, BCL2L11 (PMID 23441183)

Pramanicin analog results in increased activity of protein:
- CASP3, CASP9 (PMID 23441183)

Pramanicin analog results in decreased expression of mRNA:
- BCL2 (PMID 23441183)

Pramanicin analog results in decreased expression of protein:
- BCL2 (PMID 23441183)

Pramanicin analog results in increased cleavage of protein:
- BID (PMID 23441183)

Interactions in context:
- BAX protein affects the susceptibility to pramanicin analog (PMID 23441183)
- BCL2 protein affects the susceptibility to pramanicin (PMID 23441183)
- BCL2L11 protein affects the susceptibility to pramanicin (PMID 23441183)
